# Methyltransferase
Organism: Homo sapiens
Source: UniProt family, family

Members (12):
1. BCDIN3D, CSKMT, EEF1AKMT4, MEPCE, METTL13, METTL24, NDUFAF5, THUMPD2, THUMPD3, TMT1A, TMT1B, TRMT9B